ALOX12: innate immunity interactions
Curated in InnateDB. Organism: Homo sapiens.

ALOX12 physically associates with PLA2G4A (physical association). anti bait coimmunoprecipitation, platelet, PMID 15474031